Subunit: CHIA
Organism: Homo sapiens

Complexes listed under this subunit:
1. CHIA x6 [PDB; PDB:3fxy, PDB:2ybt, PDB:3rm4, PDB:3rm8, PDB:3rm9, PDB:3rme, PDB:3fy1, PDB:2ybu]